MNXR134135: formyltetrahydrofolate dehydrogenase

Reaction: CO2 + 5,8-Dideazafolate + NADPH = 10-Formyl-5,8-dideazafolate + NADP(+) + H2O
Not balanced or not checked.
EC numbers: 1.5.1.6 (formyltetrahydrofolate dehydrogenase)

The same reaction in each source database:
- SABIO-RK 9946: H2O + NADP+ + 10-Formyl-5,8-dideazafolate = H+ + NADPH + CO2 + 5,8-Dideazafolate
